Regulon: LiuR regulon
Species: Vibrio parahaemolyticus RIMD 2210633
Database: RegPrecise 3
Biological process: Branched-chain amino acid degradation
Regulator family: MerR
Regulator locus tag: VPA0619, VPA1124
Regulog: LiuR - Vibrionales
Regulator type: Transcription factor
Regulation mode: repressor
Size: 35 genes in 8 operons
Method: comparative genomics reconstruction; positions are relative to the first gene's start codon

Regulated operons:
Operon etfD2
  Site: ATTCACGTTTACGTTAAC at -86 (score 4.8)
  etfD2 (VPA0643): Electron transfer flavoprotein-ubiquinone oxidoreductase (EC 1.5.5.1)
Operon etfD1
  Site: CTTTACGTTTGCATCAAC at -77 (score 5.1)
  etfD1 (VPA1155): Electron transfer flavoprotein-ubiquinone oxidoreductase (EC 1.5.5.1)
Operon livG-fadD-livH-livM-livK-livF
  Site: ATTGACGTTTACGTAAAC at -110 (score 5.6)
  livG (VPA1153): Branched-chain amino acid transport ATP-binding protein LivG (TC 3.A.1.4.1)
  fadD (VPA1152): Long-chain-fatty-acid--CoA ligase (EC 6.2.1.3)
  livH (VPA1151): Branched-chain amino acid transport permease protein LivH (TC 3.A.1.4.1)
  livM (VPA1150): Branched-chain amino acid transport system permease protein LivM (TC 3.A.1.4.1)
  livK (VPA1149): Branched-chain amino acid transport substrate-binding protein LivK (TC 3.A.1.4.1)
  livF (VPA1148): Branched-chain amino acid transport ATP-binding protein LivF (TC 3.A.1.4.1)
Operon etfB-etfA
  Site: GTTGATGCAAACGTAAAG at -79 (score 5.1)
  etfB (VPA1156): Electron transfer flavoprotein, beta subunit
  etfA (VPA1157): Electron transfer flavoprotein, alpha subunit
Operon ivdA1-ivdB1-ivdC1-ivdD1-ivdE1-ivdF-ivdG1
  Site: GCTTACGTAAACGTCAAG at -147 (score 5.7)
  ivdA1 (VPA0620): 3-ketoacyl-CoA thiolase [isoleucine degradation] (EC 2.3.1.16)
  ivdB1 (VPA0621): Methylmalonate-semialdehyde dehydrogenase (EC 1.2.1.27)
  ivdC1 (VPA0622): Branched-chain acyl-CoA dehydrogenase (EC 1.3.99.12)
  ivdD1 (VPA0623): 3-hydroxyisobutyryl-CoA hydrolase (EC 3.1.2.4)
  ivdE1 (VPA0624): Enoyl-CoA hydratase [valine degradation] (EC 4.2.1.17) / Enoyl-CoA hydratase [isoleucine degradation] (EC 4.2.1.17)
  ivdF (VPA0625): 3-hydroxyisobutyrate dehydrogenase (EC 1.1.1.31)
  ivdG1 (VPA0626): 3-hydroxyacyl-CoA dehydrogenase [isoleucine degradation] (EC 1.1.1.35)
Operon ivdA2-ivdB2-ivdC2-ivdD2-ivdE2-ivdF-ivdG2
  Sites: GTTAACGTTAAAGTAAAC at -161 (score 5.4); CTTGACGTTAACGTAAAT at -61 (score 5.8); TATGACGTAAACGTCAAC at -32 (score 5.1)
  ivdA2 (VPA1123): 3-ketoacyl-CoA thiolase [isoleucine degradation] (EC 2.3.1.16)
  ivdB2 (VPA1122): Methylmalonate-semialdehyde dehydrogenase (EC 1.2.1.27)
  ivdC2 (VPA1121): Branched-chain acyl-CoA dehydrogenase (EC 1.3.99.12)
  ivdD2 (VPA1120): 3-hydroxyisobutyryl-CoA hydrolase (EC 3.1.2.4)
  ivdE2 (VPA1119): Enoyl-CoA hydratase [valine degradation] (EC 4.2.1.17) / Enoyl-CoA hydratase [isoleucine degradation] (EC 4.2.1.17)
  ivdF (VPA1118): 3-hydroxyisobutyrate dehydrogenase (EC 1.1.1.31)
  ivdG2 (VPA1117): 3-hydroxyacyl-CoA dehydrogenase [isoleucine degradation] (EC 1.1.1.35)
Operon liuR-liuA-liuB-liuC-liuD-liuE
  Sites: GTTGACGTTTACGTCATA at -195 (score 5.1); ATTTACGTTAACGTCAAG at -166 (score 5.8); GTTTACTTTAACGTTAAC at -66 (score 5.4)
  liuR (VPA1124): Predicted transcriptional regulator LiuR of leucine degradation pathway, MerR family
  liuA (VPA1125): Isovaleryl-CoA dehydrogenase (EC 1.3.99.10)
  liuB (VPA1126): Methylcrotonyl-CoA carboxylase carboxyl transferase subunit (EC 6.4.1.4)
  liuC (VPA1127): Methylglutaconyl-CoA hydratase (EC 4.2.1.18)
  liuD (VPA1128): Methylcrotonyl-CoA carboxylase biotin-containing subunit (EC 6.4.1.4)
  liuE (VPA1129): Hydroxymethylglutaryl-CoA lyase (EC 4.1.3.4)
Operon liuR-liuA-liuB-liuC-liuE
  Site: CTTGACGTTTACGTAAGC at -129 (score 5.7)
  liuR (VPA0619): Predicted transcriptional regulator LiuR of leucine degradation pathway, MerR family
  liuA (VPA0618): Isovaleryl-CoA dehydrogenase (EC 1.3.99.10)
  liuB (VPA0617): Methylcrotonyl-CoA carboxylase carboxyl transferase subunit (EC 6.4.1.4)
  liuC (VPA0616): Methylglutaconyl-CoA hydratase (EC 4.2.1.18)
  liuE (VPA0615): Hydroxymethylglutaryl-CoA lyase (EC 4.1.3.4)
